# methylglyoxal:oxygen oxidoreductase
KEGG reaction R11352

Equation
Methylglyoxal + H2O + Oxygen <=> Pyruvate + Hydrogen peroxide

Compounds
H2O (C00001, H2O)
Oxygen (C00007, O2)
Pyruvate (C00022, C3H4O3)
Hydrogen peroxide (C00027, H2O2)
Methylglyoxal (C00546, C3H4O2)

Substrate-product pairs
Pyruvate / Methylglyoxal (RC00104)

Enzymes
(methyl)glyoxal oxidase (EC 1.2.3.15)

Cross-references
RHEA: 49639
